Biosynthetic pathways of CMP–Neu5Ac in humans and bacteria (B and C, respectively) and CMP–Kdn in B
Identification of a Kdn biosynthesis pathway in the haptophyte Prymnesium parvum suggests widespread sialic acid biosynthesis among microalgae. Ben A. Wagstaff, et al. J Biol Chem. 2018 Oct 19;293(42):16277-16290. PMC6200933, F9

Biosynthetic pathways of CMP–Neu5Ac in humans and bacteria (B and C, respectively) and CMP–Kdn in B. thetaiotaomicron and P. parvum (A). Pathways for sialic acid biosynthesis in B. thetaiotaomicron, P. parvum, and humans follow phosphorylation/dephosphorylation steps, whereas many bacteria (C) do not utilize phosphorylated sugars as the starting point of the pathway and therefore do not need an additional step for phosphate removal.
